Lithium Chloride
Mus musculus, Comparative Toxicogenomics Database, MeSH D018021

Lithium Chloride results in increased expression of mRNA:
- Cer1, Kdr, Mesp1, Mixl1, Myc, Myo1e, Nes, Vegfa (PMID 26272751)
- Ccnd2, Ccnd3, Ctnnb1, Ebf1, Igll1, Utp3, Vpreb1a (PMID 27226553)
- Ccl2, Cldn1, Il1b, Lgr5, Tnf, Vcam1 (PMID 33901603)
- Axin2, Ckm, Myh4, Myh8 (PMID 20694829)
- Ifng, Il2, Il6 (PMID 9328138)
- Gcg, Gip (PMID 19582394)
- Hes7, Msgn1 (PMID 23326414)
- Mpz, Pmp22 (PMID 27788593)
- Cyp1a1 (PMID 21498875)
- Ptgs2 (PMID 19797860)

Lithium Chloride results in decreased expression of mRNA:
- Chga, Chgb, Cldn12, Cldn15, Igha, Neurod1, Ocln, Pigr, Tjp1, Tph1 (PMID 33901603)
- Hdac7, Jun, Nrcam, Shh, Wnt3 (PMID 26272751)
- Acadm, Calr (PMID 26993217)
- Bglap2, Ibsp (PMID 19442631)
- Aqp2 (PMID 19692487)
- Fbxo32 (PMID 21832246)
- Grin1 (PMID 19285052)

Lithium Chloride results in increased expression of protein:
- Mpz, Pmp22 (PMID 27788593)
- Myc, Pcna (PMID 27018151)
- Ctnnb1 (PMID 22935447)
- Ocln (PMID 33901603)
- Ptges (PMID 19692487)
- Ptgs2 (PMID 15585669)

Lithium Chloride results in decreased expression of protein:
- Aqp2, Slc12a1 (PMID 19692487)
- Chga, Cldn15 (PMID 33901603)
- Acadm (PMID 26993217)
- Ccnd1 (PMID 27018151)

Lithium Chloride results in increased activity of protein:
- Ctnnb1 (PMID 19582394)
- Nfatc3 (PMID 20694829)

Lithium Chloride results in increased stability of protein:
- Ctnnb1 (PMID 23326414)
- Gsk3b (PMID 19448134)

Lithium Chloride affects the expression of mRNA:
- Col1a2 (PMID 24704097)

Lithium Chloride results in increased localization of protein:
- Ctnnb1 (PMID 19442631)

Lithium Chloride results in decreased activity of protein:
- Gsk3b (PMID 15364539)

Lithium Chloride results in increased phosphorylation of protein:
- Gsk3b (PMID 27018151)

Lithium Chloride results in decreased phosphorylation of protein:
- Rela (PMID 33901603)

Interactions in context:
- [Lithium Chloride results in decreased activity of GSK3B protein] which results in increased expression of AHR mRNA (PMID 21498875)
- PTGES protein promotes the reaction [Lithium Chloride results in decreased expression of AQP2 mRNA] (PMID 19692487)
- PTGES protein promotes the reaction [Lithium Chloride results in decreased expression of AQP2 protein] (PMID 19692487)
- [Lithium Chloride results in decreased activity of GSK3B protein] which results in increased expression of AXIN2 mRNA (PMID 21498875)
- Phenobarbital inhibits the reaction [Lithium Chloride results in increased expression of AXIN2 mRNA] (PMID 27693619)
- Lithium Chloride inhibits the reaction [Cisplatin results in increased expression of BAX protein] (PMID 31220555)
- Lithium Chloride inhibits the reaction [Paraquat results in increased expression of BAX protein] (PMID 30171970)
- Lithium Chloride inhibits the reaction [Cisplatin results in decreased expression of BCL2 protein] (PMID 31220555)
- Lithium Chloride inhibits the reaction [Etoposide results in decreased expression of BCL2 mRNA] (PMID 19408126)
- Lithium Chloride inhibits the reaction [Etoposide results in decreased expression of BCL2 protein] (PMID 19408126)
- Lithium Chloride inhibits the reaction [Paraquat results in decreased expression of BCL2 protein] (PMID 30171970)
- Lithium Chloride inhibits the reaction [Cisplatin results in decreased expression of BMI1 protein] (PMID 39608515)
- Lithium Chloride promotes the reaction [PTC-209 inhibits the reaction [Cisplatin results in increased expression of BMI1 mRNA]] (PMID 39608515)
- Lithium Chloride inhibits the reaction [sodium arsenite results in increased cleavage of CASP3 protein] (PMID 38325618)
- Lithium Chloride inhibits the reaction [Progesterone inhibits the reaction [Estradiol results in increased expression of CCNA2 protein]] (PMID 15845746)
- Lithium Chloride inhibits the reaction [Progesterone inhibits the reaction [Estradiol affects the localization of CCND1 protein]] (PMID 15845746)
- Lithium Chloride inhibits the reaction [Chlorpyrifos promotes the reaction [Tretinoin results in increased expression of CFD mRNA]] (PMID 28291828)
- Lithium Chloride inhibits the reaction [Tretinoin results in increased expression of CFD mRNA] (PMID 28291828)
- Lithium Chloride affects the reaction [Diethylhexyl Phthalate affects the reaction [[Dexamethasone co-treated with Ascorbic Acid co-treated with beta-glycerophosphoric acid] affects the phosphorylation of CTNNB1 protein]] (PMID 28921615)
- Lithium Chloride affects the reaction [mono-(2-ethylhexyl)phthalate affects the reaction [[Dexamethasone co-treated with Ascorbic Acid co-treated with beta-glycerophosphoric acid] affects the phosphorylation of CTNNB1 protein]] (PMID 28921615)
- Lithium Chloride inhibits the reaction [Cisplatin results in decreased expression of CTNNB1 protein] (PMID 39608515)
- Lithium Chloride inhibits the reaction [Paraquat results in decreased expression of CTNNB1 protein] (PMID 30171970)
- Lithium Chloride inhibits the reaction [perfluorooctane sulfonic acid results in decreased expression of CTNNB1 protein] (PMID 27018151)
- Lithium Chloride inhibits the reaction [PTC-209 inhibits the reaction [Cisplatin results in increased expression of CTNNB1 mRNA]] (PMID 39608515)
- Lithium Chloride inhibits the reaction [sodium arsenite results in decreased expression of CTNNB1 protein] (PMID 38325618)
- Lithium Chloride promotes the reaction [CTNNB1 protein binds to GCG promoter] (PMID 19582394)
- Lithium Chloride promotes the reaction [CTNNB1 protein binds to GIP promoter] (PMID 19582394)
- Lithium Chloride promotes the reaction [[LEF1 protein co-treated with CTNNB1 protein] binds to GCG promoter] (PMID 19582394)
- Lithium Chloride promotes the reaction [[LEF1 protein co-treated with CTNNB1 protein] binds to GIP promoter] (PMID 19582394)
- [Lithium Chloride results in increased activity of CTNNB1 protein] which results in increased expression of GSTM3 mRNA (PMID 20118494)
- Lithium Chloride results in increased expression of and affects the localization of CTNNB1 protein (PMID 15364539)
- [Lithium Chloride results in increased phosphorylation of and results in decreased activity of GSK3B protein] which results in increased localization of CTNNB1 protein (PMID 19582394)
- [[Lithium Chloride results in increased phosphorylation of and results in decreased activity of GSK3B protein] which results in increased localization of CTNNB1 protein] which results in increased expression of GIP mRNA (PMID 19582394)
- Lithium Chloride inhibits the reaction [Paraquat results in decreased expression of DVL2 protein] (PMID 30171970)
- GATA1 protein results in decreased susceptibility to [Lithium Chloride co-treated with Tretinoin] (PMID 19230972)
- Lithium Chloride inhibits the reaction [HDAC1 protein binds to GCG promoter] (PMID 19582394)
- Lithium Chloride inhibits the reaction [TCF7L2 protein binds to GCG promoter] (PMID 19582394)
- Lithium Chloride promotes the reaction [LEF1 protein binds to GCG promoter] (PMID 19582394)
- Lithium Chloride inhibits the reaction [HDAC1 protein binds to GIP promoter] (PMID 19582394)
- Lithium Chloride inhibits the reaction [TCF7L2 protein binds to GIP promoter] (PMID 19582394)
- Lithium Chloride promotes the reaction [LEF1 protein binds to GIP promoter] (PMID 19582394)
- [Lithium Chloride co-treated with Estradiol] results in decreased expression of GRIN1 mRNA (PMID 19285052)
- [[Lithium Chloride co-treated with Estradiol] results in decreased expression of GRIN1 mRNA] which affects the susceptibility to Excitatory Amino Acid Agonists (PMID 19285052)
- Lithium Chloride inhibits the reaction [Okadaic Acid affects the phosphorylation of GSK3B protein] (PMID 27050422)
- Lithium Chloride inhibits the reaction [Paraquat results in decreased phosphorylation of GSK3B protein] (PMID 30171970)
- Lithium Chloride inhibits the reaction [perfluorooctane sulfonic acid results in decreased phosphorylation of GSK3B protein] (PMID 27018151)
- Lithium Chloride inhibits the reaction [sodium arsenite results in decreased phosphorylation of GSK3B protein] (PMID 38325618)
- Lithium Chloride promotes the reaction [Cisplatin results in increased phosphorylation of GSK3B protein] (PMID 31220555, 39608515)
- Lithium Chloride promotes the reaction [PTC-209 inhibits the reaction [Cisplatin results in increased expression of GSK3B mRNA]] (PMID 39608515)
- Lithium Chloride results in increased phosphorylation of and results in decreased activity of GSK3B protein (PMID 19440036, 19582394)
- [Lithium Chloride results in increased phosphorylation of and results in decreased activity of GSK3B protein] which results in decreased expression of SNAI1 protein (PMID 19440036)
- Lithium Chloride inhibits the reaction [sodium arsenite results in decreased expression of HBEGF protein] (PMID 38325618)
- [Lithium Chloride results in increased abundance of Lithium] inhibits the reaction [Dextroamphetamine results in increased expression of IDO1 protein] (PMID 31760073)
- Lithium Chloride promotes the reaction [IGF1 protein results in increased expression of MYH4 mRNA] (PMID 19657059)
- 2-(4-morpholinyl)-8-phenyl-4H-1-benzopyran-4-one inhibits the reaction [Lithium Chloride inhibits the reaction [Okadaic Acid affects the phosphorylation of MAPT protein]] (PMID 27050422)
- Lithium Chloride inhibits the reaction [Okadaic Acid affects the phosphorylation of MAPT protein] (PMID 27050422)
- Lithium Chloride inhibits the reaction [Progesterone inhibits the reaction [Estradiol results in increased expression of MKI67 protein]] (PMID 15845746)
- Lithium Chloride inhibits the reaction [Paraquat results in decreased expression of MPZ mRNA] (PMID 27788593)
- Lithium Chloride inhibits the reaction [Paraquat results in decreased expression of MPZ protein] (PMID 27788593)
- Lithium Chloride inhibits the reaction [Paraquat results in decreased phosphorylation of MTOR protein] (PMID 30171970)
- Lithium Chloride inhibits the reaction [Progesterone inhibits the reaction [Estradiol results in increased expression of PCNA protein]] (PMID 15845746)
- Lithium Chloride inhibits the reaction [Chlorpyrifos promotes the reaction [Tretinoin results in increased expression of PLIN1 mRNA]] (PMID 28291828)
- Lithium Chloride inhibits the reaction [Tretinoin results in increased expression of PLIN1 mRNA] (PMID 28291828)
- Lithium Chloride inhibits the reaction [Paraquat results in decreased expression of PMP22 mRNA] (PMID 27788593)
- Lithium Chloride inhibits the reaction [Paraquat results in decreased expression of PMP22 protein] (PMID 27788593)
- [Lithium Chloride results in increased expression of PTGES protein] which results in increased chemical synthesis of Dinoprostone (PMID 19692487)
- PTGES protein promotes the reaction [Lithium Chloride results in decreased expression of SLC12A1 protein] (PMID 19692487)
- Lithium Chloride inhibits the reaction [Progesterone inhibits the reaction [Estradiol results in increased phosphorylation of RB1 protein]] (PMID 15845746)
- Lithium Chloride affects the reaction [Diethylhexyl Phthalate affects the reaction [[Dexamethasone co-treated with Ascorbic Acid co-treated with beta-glycerophosphoric acid] affects the expression of RUNX2 protein]] (PMID 28921615)
- Lithium Chloride affects the reaction [mono-(2-ethylhexyl)phthalate affects the reaction [[Dexamethasone co-treated with Ascorbic Acid co-treated with beta-glycerophosphoric acid] affects the expression of RUNX2 protein]] (PMID 28921615)
- [Lithium Chloride results in increased abundance of Lithium] inhibits the reaction [Dextroamphetamine results in decreased activity of SOD2 protein] (PMID 31760073)
- Lithium Chloride promotes the reaction [Cisplatin results in decreased expression of SQSTM1 protein] (PMID 31220555)
- Lithium Chloride inhibits the reaction [Cisplatin results in increased expression of TRP53 mRNA] (PMID 39608515)
- Lithium Chloride inhibits the reaction [Cisplatin results in increased expression of TRP53 protein] (PMID 39608515)
- Lithium Chloride promotes the reaction [PTC-209 promotes the reaction [Cisplatin results in increased expression of TRP53 mRNA]] (PMID 39608515)
- Lithium Chloride results in decreased degradation of and results in increased expression of TRP53 protein (PMID 16055726)
- [Lithium Chloride results in increased abundance of Lithium] inhibits the reaction [Hydrocortisone results in increased expression of TSC22D3 mRNA] (PMID 29957541)

Effects on cell and tissue processes:
- [Lithium Chloride results in decreased activity of GSK3B protein] which results in decreased adipose tissue development, in Mesenchymal Stem Cells, Cell Line (PMID 18687779)
- 3-methyladenine inhibits the reaction [Lithium Chloride inhibits the reaction [Cisplatin results in increased apoptotic process]], in Cochlea, Cell Line, Transformed (PMID 31220555)
- Lithium Chloride inhibits the reaction [Cisplatin results in increased apoptotic process], in Cochlea, Cell Line, Transformed (PMID 31220555)
- Lithium Chloride inhibits the reaction [Cisplatin results in increased apoptotic process], in Organ of Corti, Cell Line, Transformed (PMID 39608515)
- Lithium Chloride inhibits the reaction [Dexamethasone results in increased apoptotic process], in Osteocytes, Cell Line (PMID 20578217)
- Lithium Chloride inhibits the reaction [Paraquat results in increased apoptotic process], in Brain, Lateral Ventricles, Neural Stem Cells, Cells, Cultured (PMID 30171970)
- Lithium Chloride inhibits the reaction [Paraquat results in increased autophagosome], in Brain, Lateral Ventricles, Neural Stem Cells, Cells, Cultured (PMID 30171970)
- Lithium Chloride promotes the reaction [Cisplatin results in increased autophagosome assembly], in Cochlea, Cell Line, Transformed (PMID 31220555)
- [Lithium Chloride results in increased abundance of Lithium] inhibits the reaction [Dextroamphetamine results in increased calcium import into the mitochondrion], in Prefrontal Cortex, Mitochondria (PMID 31760073)
- Lithium Chloride inhibits the reaction [Paraquat results in decreased cell growth], in Brain, Lateral Ventricles, Neural Stem Cells, Cells, Cultured (PMID 30171970)
- Lithium Chloride inhibits the reaction [Paraquat results in decreased cell population proliferation], in Brain, Lateral Ventricles, Neural Stem Cells, Cells, Cultured (PMID 30171970)
- Lithium Chloride results in increased cell population proliferation, in Precursor Cells, B-Lymphoid, Cell Line, Transformed (PMID 27226553)
- Lithium Chloride results in increased cell population proliferation, in Precursor Cells, B-Lymphoid, Cells, Cultured (PMID 27226553)
- 3-methyladenine inhibits the reaction [Lithium Chloride inhibits the reaction [Cisplatin results in decreased cellular metabolic process]], in Cochlea, Cell Line, Transformed (PMID 31220555)
- Lithium Chloride inhibits the reaction [Cisplatin results in decreased cellular metabolic process], in Cochlea, Cell Line, Transformed (PMID 31220555)
- Lithium Chloride inhibits the reaction [Cisplatin results in decreased cellular metabolic process], in Organ of Corti, Cell Line, Transformed (PMID 39608515)
- [Lithium Chloride co-treated with Cisplatin] results in increased detection of oxidative stress, in Organ of Corti, Cell Line, Transformed (PMID 39608515)
- [[Lithium Chloride co-treated with Cisplatin] results in increased detection of oxidative stress] which results in increased abundance of Reactive Oxygen Species, in Organ of Corti, Cell Line, Transformed (PMID 39608515)
- Lithium Chloride results in increased detection of oxidative stress, in Organ of Corti, Cell Line, Transformed (PMID 39608515)
- [Lithium Chloride results in increased detection of oxidative stress] which results in increased abundance of Reactive Oxygen Species, in Organ of Corti, Cell Line, Transformed (PMID 39608515)
- Lithium Chloride inhibits the reaction [Chlorpyrifos promotes the reaction [Tretinoin results in increased fat cell differentiation]], in Embryo, Mammalian, Cell Line, Tumor (PMID 28291828)
- Lithium Chloride inhibits the reaction [Tretinoin results in increased fat cell differentiation], in Embryo, Mammalian, Cell Line, Tumor (PMID 28291828)
- [Lithium Chloride results in increased abundance of Lithium] inhibits the reaction [Dextroamphetamine results in decreased glutathione peroxidase activity], in Prefrontal Cortex, Mitochondria (PMID 31760073)
- [Lithium Chloride results in increased abundance of Lithium] inhibits the reaction [Dextroamphetamine results in decreased glutathione peroxidase activity], in Prefrontal Cortex, Cytosol (PMID 31760073)
- Folic Acid inhibits the reaction [Lithium Chloride affects heart formation], in Embryo, Mammalian, Heart (PMID 26993217)
- Lithium Chloride affects heart formation, in Embryo, Mammalian, Heart (PMID 26993217)
- Lithium Chloride inhibits the reaction [sodium arsenite results in decreased learning], in Brain, Hippocampus (PMID 38325618)
- Lithium Chloride results in increased leukocyte migration involved in inflammatory response, in Colon (PMID 33901603)
- [Lithium Chloride results in increased abundance of Lithium] inhibits the reaction [[Dextroamphetamine results in increased lipid catabolic process] which results in increased abundance of 4-hydroxy-2-nonenal], in Prefrontal Cortex, Mitochondria (PMID 31760073)
- [Lithium Chloride results in increased abundance of Lithium] inhibits the reaction [[Dextroamphetamine results in increased lipid catabolic process] which results in increased abundance of 4-hydroxy-2-nonenal], in Prefrontal Cortex, Cytosol (PMID 31760073)
- Folic Acid inhibits the reaction [Lithium Chloride affects lipid localization], in Embryo, Mammalian, Heart (PMID 26993217)
- Folic Acid inhibits the reaction [Lithium Chloride affects lipid localization], in Placenta (PMID 26993217)
- Lithium Chloride affects lipid localization, in Placenta (PMID 26993217)
- Lithium Chloride affects lipid localization, in Embryo, Mammalian, Heart (PMID 26993217)
- Lithium Chloride inhibits the reaction [Chlorpyrifos promotes the reaction [Tretinoin results in increased lipid storage]], in Embryo, Mammalian, Cell Line, Tumor (PMID 28291828)
- Lithium Chloride inhibits the reaction [Tretinoin results in increased lipid storage], in Embryo, Mammalian, Cell Line, Tumor (PMID 28291828)
- [Lithium Chloride results in increased abundance of Lithium] inhibits the reaction [Dextroamphetamine results in increased locomotion involved in locomotory behavior] (PMID 31760073)
- Lithium Chloride inhibits the reaction [sodium arsenite results in decreased memory], in Brain, Hippocampus (PMID 38325618)
- [Lithium Chloride results in increased abundance of Lithium] inhibits the reaction [Dextroamphetamine results in decreased NADH dehydrogenase (ubiquinone) activity], in Prefrontal Cortex, Mitochondria (PMID 31760073)
- Lithium Chloride inhibits the reaction [sodium arsenite results in increased negative regulation of cell population proliferation], in Brain, Hippocampus, Neurons (PMID 38325618)
- Lithium Chloride inhibits the reaction [Paraquat results in decreased peripheral nervous system myelin maintenance], in Sciatic Nerve (PMID 27788593)
- Lithium Chloride results in decreased placenta development, in Placenta (PMID 26993217)
- Lithium Chloride inhibits the reaction [Paraquat results in increased positive regulation of oxidative stress-induced cell death], in Schwann Cells, Cell Line (PMID 27788593)
- Lithium Chloride inhibits the reaction [Paraquat results in increased positive regulation of protein import into nucleus], in Schwann Cells, Cell Line (PMID 27788593)
- Lithium Chloride inhibits the reaction [[Paraquat results in increased positive regulation of protein import into nucleus] which affects the localization of NFE2L2 protein], in Schwann Cells, Cell Line (PMID 27788593)
- Lithium Chloride inhibits the reaction [Paraquat results in increased positive regulation of reactive oxygen species biosynthetic process], in Schwann Cells, Cell Line (PMID 27788593)
- Lithium Chloride inhibits the reaction [Paraquat results in increased positive regulation of superoxide anion generation], in Sciatic Nerve (PMID 27788593)
- [Lithium Chloride results in increased abundance of Lithium] inhibits the reaction [Dextroamphetamine results in increased protein oxidation], in Prefrontal Cortex, Mitochondria (PMID 31760073)
- [Lithium Chloride results in increased abundance of Lithium] inhibits the reaction [Dextroamphetamine results in increased protein oxidation], in Prefrontal Cortex, Cytosol (PMID 31760073)
- Lithium Chloride inhibits the reaction [Paraquat results in increased reactive oxygen species biosynthetic process], in Brain, Lateral Ventricles, Neural Stem Cells, Cells, Cultured (PMID 30171970)
- [Lithium Chloride results in increased abundance of Lithium] inhibits the reaction [[Dextroamphetamine results in increased reactive oxygen species biosynthetic process] which results in increased abundance of Reactive Oxygen Species], in Prefrontal Cortex, Mitochondria (PMID 31760073)
- [Lithium Chloride results in increased abundance of Lithium] inhibits the reaction [[Dextroamphetamine results in increased reactive oxygen species biosynthetic process] which results in increased abundance of Reactive Oxygen Species], in Prefrontal Cortex, Cytosol (PMID 31760073)
- [Lithium Chloride results in increased abundance of Lithium] inhibits the reaction [Dextroamphetamine affects regulation of mitochondrial membrane potential], in Prefrontal Cortex, Mitochondria (PMID 31760073)
- Lithium Chloride inhibits the reaction [perfluorooctane sulfonic acid results in decreased stem cell proliferation], in Neural Stem Cells, Cell Line (PMID 27018151)
- [Lithium Chloride results in increased abundance of Lithium] inhibits the reaction [Dextroamphetamine results in decreased succinate dehydrogenase (ubiquinone) activity], in Prefrontal Cortex, Mitochondria (PMID 31760073)
